Participants:
- (E)-4-coumaric acid methyl ester: CHEBI:194094; formula C10H10O3, charge 0; SMILES COC(=O)/C=C/c1ccc(O)cc1
- reduced [NADPH--hemoprotein reductase]: GENERIC:11964; reactive part FMNH2 (CHEBI:57618)
- O2 [dioxygen]: CHEBI:15379; formula O2, charge 0; SMILES O=O
- methyl (E)-caffeate [methyl caffeate]: CHEBI:6856; formula C10H10O4, charge 0; SMILES COC(=O)/C=C/c1ccc(O)c(O)c1
- oxidized [NADPH--hemoprotein reductase]: GENERIC:11965; reactive part FMN (CHEBI:58210)
- H2O [water]: CHEBI:15377; formula H2O, charge 0; SMILES O
- H(+) [hydron]: CHEBI:15378; formula H, charge 1; SMILES [H+]
Reaction SMILES (left to right): COC(=O)/C=C/C1=CC=C(O)C=C1.CC1=C(C)C=C2C(=C1)NC1=C(NC(=O)NC1=O)N2C[C@H](O)[C@H](O)[C@H](O)COP(=O)([O-])[O-].O=O>>COC(=O)/C=C/C1=CC(O)=C(O)C=C1.CC1=C(C)C=C2C(=C1)/N=C1/C(=O)[N-]C(=O)N=C1N2C[C@H](O)[C@H](O)[C@H](O)COP(=O)([O-])[O-].[H]O[H].[H+]
Status: approved, chemically balanced.

Literature: PMID:11967091

These participants make up RHEA:82267: (E)-4-coumaric acid methyl ester + reduced [NADPH--hemoprotein reductase] + O2 = methyl (E)-caffeate + oxidized [NADPH--hemoprotein reductase] + H2O + H(+)
